novichok
Rattus norvegicus, Comparative Toxicogenomics Database, MeSH C000628281

Novichok results in decreased activity of protein:
- Ache (PMID 38446233)
